A compound

Properties:
* Formula: C4H6O3
* Exact mass: 102.0317
* Mol weight: 102.09

Reactions:
* Succinyl-CoA + this compound <=> Succinate + Acetoacetyl-CoA (R00410, EC 2.8.3.5)
* ATP + this compound + CoA <=> AMP + Diphosphate + Acetoacetyl-CoA (R01357, EC 6.2.1.16)
* Acetoacetyl-CoA + H2O <=> this compound + CoA (R01358, EC 3.1.2.11)
* Acetoacetyl-CoA + Acetate <=> this compound + Acetyl-CoA (R01359, EC 2.8.3.8)
* (S)-3-Hydroxy-3-methylglutaryl-CoA <=> Acetyl-CoA + this compound (R01360, EC 4.1.3.4)
* (R)-3-Hydroxybutanoate + NAD+ <=> this compound + NADH + H+ (R01361, EC 1.1.1.30)
* this compound + Fumarate <=> 4-Fumarylacetoacetate + H2O (R01364, EC 3.7.1.2)
* Butanoyl-CoA + this compound <=> Butanoic acid + Acetoacetyl-CoA (R01365, EC 2.8.3.9)
* this compound <=> Acetone + CO2 (R01366, EC 4.1.1.4)
* this compound <=> 3-Butynoate + H2O (R01367, EC 4.2.1.27)
* (S)-3-Hydroxybutanoate + 2-Oxoglutarate <=> this compound + (R)-2-Hydroxyglutarate (R03225, EC 1.1.99.24)
* Coenzyme M + this compound + NADP+ <=> 2-Oxopropyl-CoM + CO2 + NADPH + H+ (R05713, EC 1.8.1.5)
* Acetone + HCO3- + 2 ATP + 3 H2O <=> this compound + 2 AMP + 4 Orthophosphate (R05735, EC 6.4.1.6)
* (S)-5-Amino-3-oxohexanoic acid + Acetyl-CoA <=> L-3-Aminobutyryl-CoA + this compound (R10564, EC 2.3.1.247)
* 3-Dehydrocarnitine + Acetyl-CoA <=> this compound + Betaine-CoA (R13359, EC 2.3.1.317)
* 3-Oxoadipate + Acetyl-CoA <=> this compound + Succinyl-CoA (R13360, EC 2.3.1.318)
* Triacetate + Acetyl-CoA <=> this compound + Acetoacetyl-CoA (R13361, EC 2.3.1.319)

Pathways:
* Valine, leucine and isoleucine degradation (map00280)
* Lysine degradation (map00310)
* Tyrosine metabolism (map00350)
* Styrene degradation (map00643)
* Butanoate metabolism (map00650)
* Metabolic pathways (map01100)
* Microbial metabolism in diverse environments (map01120)
* Two-component system (map02020)

Modules:
* Leucine degradation, leucine => this compound + acetyl-CoA (M00036)
* Tyrosine degradation, tyrosine => homogentisate (M00044)
* Ketone body biosynthesis, acetyl-CoA => acetoacetate/3-hydroxybutyrate/acetone (M00088)

Networks:
* Phenylalanine and tyrosine metabolism (nt06016)

Classification:
* Compounds with biological roles > Organic acids > Carboxylic acids > 3-Oxocarboxylic acids
* Lipids > FA  Fatty acyls > FA01 Fatty Acids and Conjugates > FA0106 Oxo fatty acids

Name of this compound: Acetoacetate
KEGG compound C00164
Also called: 3-Oxobutanoic acid; beta-Ketobutyric acid; Acetoacetic acid

Cross-references:
* CAS: 541-50-4
* PubChem: 3464
* ChEBI: 13705 15344
* LIPIDMAPS: LMFA01060003
* KNApSAcK: C00007458
* PDB-CCD: AAE[PDBj]
* J-GLOBAL: J4.508J
